MNXR157308: FAD 7

Reaction: Hexadecanoyl-CoA + FAD + CoA + NAD(+) = NADH + acetyl-CoA + tetradecanoyl-CoA + FADH2
Not balanced or not checked.

The same reaction in each source database:
- BiGG FAD_7 (FAD 7): Acetyl-CoA + Flavin adenine dinucleotide reduced + Nicotinamide adenine dinucleotide - reduced + Tetradecanoyl-CoA (n-C14:0CoA) = Coenzyme A + Flavin adenine dinucleotide oxidized + Nicotinamide adenine dinucleotide + Hexadecanoyl-CoA
